TLR8: innate immunity interactions
Curated in InnateDB. Organism: Homo sapiens.

- MIR29A interacts with TLR8 (physical association; MIR29A rna). anti bait coimmunoprecipitation, epithelial cell, embryonic kidney cell line, PMID 22753494
- MYD88 physically interacts with TLR8 (physical interaction). two hybrid, PMID 16482509
- TLR7 physically interacts with TLR8 (physical interaction). anti tag coimmunoprecipitation, kidney cell line, PMID 17040905
- TLR8 interacts with CD14 (physical association; CD14 dna). anti tag coimmunoprecipitation, epithelial cell, embryonic kidney cell line, PMID 21078886
- TLR8 interacts with CEBPB (physical association; TLR8 dna). chromatin immunoprecipitation assay, monocyte, peripheral blood, PMID 20829351
- TLR8 interacts with CEBPD (physical association; TLR8 dna). chromatin immunoprecipitation assay, monocyte, peripheral blood, PMID 20829351
- TLR8 interacts with MIR16-1 (physical association; MIR16-1 rna). anti bait coimmunoprecipitation, epithelial cell, embryonic kidney cell line, PMID 22753494
- TLR8 interacts with MIR21 (physical association; MIR21 rna). anti bait coimmunoprecipitation, epithelial cell, embryonic kidney cell line, PMID 22753494
- TLR8 interacts with STAT1 (physical association; TLR8 dna). chromatin immunoprecipitation assay, monocyte, peripheral blood, PMID 20829351
- TLR8 interacts with UNC93B1 (physical association). anti tag coimmunoprecipitation, epithelial cell, embryonic kidney cell line, PMID 22164301
- TLR8 physically interacts with BTK (physical interaction). two hybrid, PMID 12724322; coimmunoprecipitation, monocyte, peripheral blood, PMID 17932028
- TLR8 physically interacts with TLR9 (physical interaction). anti tag coimmunoprecipitation, kidney cell line, PMID 17040905
- TP53 interacts with TLR8 (transcriptional regulation; TLR8 dna). chromatin immunoprecipitation assay, T cell, peripheral blood, PMID 21483755